linoleylanilide
organism not stated, Comparative Toxicogenomics Database, MeSH C039294

Linoleylanilide results in increased expression of mRNA:
- COL1A1 (PMID 8119541)
